MNXR204310: reaction in the MetaNetX namespace

Reaction: mono(glucosyluronic acid)bilirubin(2-) [side 1] + H(+) [side 2] + ADP [side 2] + phosphate [side 2] = mono(glucosyluronic acid)bilirubin(2-) [side 2] + ATP [side 2] + H2O [side 2]
Mass and charge balanced. Transport between compartments.
Compounds:
- mono(glucosyluronic acid)bilirubin(2-) (MNXM1560568; vmhM:bilglcur), C39H42N4O12, charge -2, SMILES C=CC1=C(C)/C(=C\C2=C(C)C(CCC(=O)[O-])=C(CC3=C(CCC(=O)O[C@@H]4O[C@H](C(=O)O)[C@@H](O)[C@H](O)[C@H]4O)C(C)=C(/C=C4\N=C([O-])C(C)=C4C=C)N3)N2)N=C1O
- H(+) (MNXM1; mnx:PROTON), H, charge 1, SMILES [H+]
- ADP (MNXM40333; chebi:456216), C10H12N5O10P2, charge -3, SMILES NC1=NC=NC2=C1N=CN2[C@@H]1O[C@H](COP(=O)([O-])OP(=O)([O-])[O-])[C@@H](O)[C@H]1O
- phosphate (MNXM9; chebi:43474), HO4P, charge -2, SMILES [H]OP(=O)([O-])[O-]
- ATP (MNXM3; chebi:30616), C10H12N5O13P3, charge -4, SMILES NC1=NC=NC2=C1N=CN2[C@@H]1O[C@H](COP(=O)([O-])OP(=O)([O-])OP(=O)([O-])[O-])[C@@H](O)[C@H]1O
- H2O (WATER; mnx:WATER), H2O, charge 0, SMILES [H]O[H]

The same reaction in each source database:
- VMH BILGLCURte: Water [cytosol] + ATP [cytosol] + mono(glucosyluronic acid)bilirubin(2-) [cytosol] => h [cytosol] + ADP [cytosol] + hydrogenphosphate [cytosol] + mono(glucosyluronic acid)bilirubin(2-) [extracellular]
- VMH HMR_1897: Water [endoplasmic reticulum] + ATP [endoplasmic reticulum] + mono(glucosyluronic acid)bilirubin(2-) [endoplasmic reticulum] => ADP [endoplasmic reticulum] + mono(glucosyluronic acid)bilirubin(2-) [extracellular] + h [endoplasmic reticulum] + hydrogenphosphate [endoplasmic reticulum]
